MNXR151422: Core 4 beta6-GalNAc-transferase, Golgi apparatus

Reaction: UDP + Core4 = Core3 + UDP-N-acetyl-alpha-D-glucosamine
Not balanced or not checked.
Compounds:
- UDP (MNXM1102128; chebi:58223), C9H11N2O12P2, charge -3, SMILES O=C1C=CN([C@@H]2O[C@H](COP(=O)([O-])OP(=O)([O-])[O-])[C@@H](O)[C@H]2O)C(=O)N1
- Core4 (MNXM1104107; biggM:core4), C24H40N3O15*, charge 0, SMILES [*][C@H]1O[C@H](CO[C@@H]2O[C@H](CO)[C@@H](O)[C@H](O)[C@H]2NC(C)=O)[C@H](O)[C@H](O[C@@H]2O[C@H](CO)[C@@H](O)[C@H](O)[C@H]2NC(C)=O)[C@H]1NC(C)=O
- Core3 (MNXM1103720; biggM:core3), C16H27N2O10*, charge 0, SMILES [*]C1O[C@H](CO)[C@H](O)[C@H](O[C@@H]2O[C@H](CO)[C@@H](O)[C@H](O)[C@H]2NC(C)=O)[C@H]1NC(C)=O
- UDP-N-acetyl-alpha-D-glucosamine (MNXM1104529; chebi:57705), C17H25N3O17P2, charge -2, SMILES CC(=O)N[C@H]1[C@@H](OP(=O)([O-])OP(=O)([O-])OC[C@H]2O[C@@H](N3C=CC(=O)NC3=O)[C@H](O)[C@@H]2O)O[C@H](CO)[C@@H](O)[C@@H]1O
EC numbers: 2.4.1.148 (acetylgalactosaminyl-O-glycosyl-glycoprotein beta-1,6-N-acetylglucosaminyltransferase)

The same reaction in each source database:
- BiGG CORE4GTg (Core 4 beta6-GalNAc-transferase, Golgi apparatus): H+ + Core4 g + UDP C9H11N2O12P2 = Core3 g + UDP-N-acetyl-D-glucosamine
